MetaCyc pathway class: Linalool Biosynthesis

ModelSEED biochemistry holds 4 reactions in this class.

Broader classes: Monoterpenoid Biosynthesis; Terpenoid Biosynthesis; Secondary Metabolite Biosynthesis

Pathways whose reactions all fall in this class (4):
- (3R)-linalool biosynthesis (3 reactions)
- (3S)-linalool biosynthesis (2 reactions)
- geranyl diphosphate biosynthesis (1 reactions)
- linalool biosynthesis I (3 reactions)